SNL1 (SGD:S000001278)
GO-CAM causal activity model. Organism: Saccharomyces cerevisiae S288C.

Annotated activities:
- SNL1 acts in nuclear pore organization [genetic interaction: PMID 9450961]
- SNL1 acts in protein folding [physical interaction: PMID 12105220]
- SNL1 has ribosome binding [direct assay: PMID 22635919]
Other statements:
- SNL1 (located in endoplasmic reticulum membrane) [direct assay: PMID 9450961]
- SNL1 (located in mitochondrion) [high throughput direct assay: PMID 14576278]
- SNL1 (located in nuclear envelope) [direct assay: PMID 9450961]